Pathway figure: Wnt/Beta-catenin pathway
Paper: The Wnt/β-Catenin Signaling Pathway Controls the Inflammatory Response in Infections Caused by Pathogenic Bacteria. Octavio Silva-García, et al. Mediators Inflamm. 2014;2014:310183. PMC4127235, F1
Text mining of the figure suggests these Homo sapiens genes: LRP6, LRP5, CTNNB1, APC

Caption: The Wnt/β-catenin pathway. In the absence of stimulus (Wnt off), β-catenin is constantly phosphorylated by CKIα and GSK3β. These phosphorylations constitute a signal for β-catenin polyubiquitination and hydrolysis by the proteasome 26S. In the presence of Wnt protein ligands (Wnt on), the destruction complex constituted by the proteins APC, Axin, CKIα, and GSK3 is inactivated and β-catenin, which is constantly synthetized, accumulates in the cytoplasm and nucleus where it interacts with TCF/LEF transcription factors to enhance expression of specific genes.
